Drug: Metocurine iodide (USAN)
KEGG drug D00761
Also called: Metubine iodide (TN)

## Properties
Formula: C40H48N2O6. 2I
Exact mass: 906.1602
Mol weight: 906.63

## Efficacy
Skeletal muscle relaxant, Neuromuscular blocking agent

## Targets
CHRN (muscle type)

## Pathways of the targets
Neuroactive ligand-receptor interaction (hsa04080)

## Classification
Target-based classification of drugs > Ion channels > Ligand-gated ion channels > Acetylcholine (nicotinic) > CHRN (muscle type)

## Cross-references
CAS: 7601-55-0
PubChem: 7847826
ChEBI: 6901
LigandBox: D00761
NIKKAJI: J311.340J
